TLR2 activation induces microglial cell death by inducing autophagy
Autophagy in inflammation, infection, neurodegeneration and cancer. Daniela S. Arroyo, et al. Int Immunopharmacol. ;18(1):55-65. PMC3903161, F2

TLR2 activation induces microglial cell death by inducing autophagy. The stimulation of TLR2 with PGN, Pam2CSK4 and Pam3CSK4 induce activation of autophagy revealed by increased protein levels of Beclin 1 and LC3-II. Moreover, the co-localization of LAMP-1 and LC3-II indicated fusion of autophagosomes with lysosomes. Persistent induction of autophagy pathway promotes microglial cell death with a significantly reduction of microglial cells in the brain parenchyma. The microglial cell death was reverted in the presence of autophagy inhibitors (3-MA and LY294002).

Possible Homo sapiens genes, matched automatically to the figure's text: PIK3R4, PIK3R3, PIK3CB, PIK3R5, TLR2, PIK3CG, PIK3CA, PIK3CD, PIK3R6
